nemonapride
Homo sapiens, Comparative Toxicogenomics Database, MeSH C030265

Nemonapride binds to protein:
- DRD4 (PMID 31323226)

Interactions in context:
- DRD2 promoter polymorphism affects the susceptibility to nemonapride (PMID 11505224)
